Anaplerotic Reactions in Escherichia coli O111:H- str. 11128
Subsystem of iECO111_1330, a genome-scale metabolic model of Escherichia coli O111:H- str. 11128. It holds 8 reactions and 10 genes.

- Isocitrate -> Glyoxylate + Succinate in the cytosol. Isocitrate lyase (EC 4.1.3.1), encoded by aceA.
- Acetyl-CoA + Glyoxylate + H2O -> Coenzyme A + H+ + L-Malate in the cytosol. Malate synthase (EC 2.3.3.9), encoded by aceB or glcB.
- L-Malate + Nicotinamide adenine dinucleotide -> CO2 + Nicotinamide adenine dinucleotide - reduced + Pyruvate in the cytosol. Malic enzyme (NAD) (EC 1.1.1.38, 1.1.1.39), encoded by sfcA.
- L-Malate + Nicotinamide adenine dinucleotide phosphate -> CO2 + Nicotinamide adenine dinucleotide phosphate - reduced + Pyruvate in the cytosol. Malic enzyme (NADP) (EC 1.1.1.40), encoded by maeB.
- H2O + Diphosphate -> H+ + 2 Phosphate in the cytosol. Inorganic diphosphatase (EC 3.6.1.1), encoded by surE or ppa or ppx.
- H2O + Inorganic triphosphate -> H+ + Phosphate + Diphosphate in the cytosol. Inorganic triphosphatase (EC 3.6.1.25), encoded by ppx or surE.
- CO2 + H2O + Phosphoenolpyruvate -> H+ + Oxaloacetate + Phosphate in the cytosol. Phosphoenolpyruvate carboxylase (EC 4.1.1.31), encoded by ppc.
- ATP + Oxaloacetate -> ADP + CO2 + Phosphoenolpyruvate in the cytosol. Phosphoenolpyruvate carboxykinase (EC 4.1.1.49), encoded by pck.